SUMO pathway in pancreatic cancer: insights and inhibition
The SUMO pathway in pancreatic cancer: insights and inhibition. Christian Schneeweis, et al. Br J Cancer. 2021 Feb 2;124(3):531-538. PMC7851129, F2

The figure depicts inhibitors of the pathway, which block the SUMO-activating enzyme or UBC9. Furthermore, peptidomimetic or non-peptidomimetic inhibitors of the interaction of SUMOylated proteins with readers of the SUMO code using the SUMO-interacting motif (SIM) are shown.

Automatic matches of the figure's words to Homo sapiens gene names (unchecked): RBBP8, UBA2, SAE1, UBE2I, B3GNT2
